# 1- and 2-Methylnaphthalene degradation (pae00624)

Organism: Pseudomonas aeruginosa PAO1
Source: PAMDB

## Metabolites
Aldehyde; Hydrogen ion; NAD; NADH